One subsystem of Jol2012_YeastMetabolism_EFManalysis (BioModels MODEL1201230000), a genome-scale metabolic model of Saccharomyces cerevisiae: 45 reactions.

reaction | equation | compartment | EC | gene rule | PMID
Succinate transport via proton symport | h [extracellular] + succ [extracellular] -> h [cytoplasm] + succ [cytoplasm] | several | - | - | -
Succinate fumarate transport  mitochondrial | fum [mitochondrion] + succ [cytoplasm] <-> fum [cytoplasm] + succ [mitochondrion] | several | - | - | -
Succinate transport  mitochondrial | pi [mitochondrion] + succ [cytoplasm] <-> pi [cytoplasm] + succ [mitochondrion] | several | - | - | -
Sulfate irreversible uniport | so4 [extracellular] <-> so4 [cytoplasm] | several | - | - | -
Pyruvate transport in via proton symport | pyr [extracellular] -> pyr [cytoplasm] | several | - | - | -
Pyruvate mitochondrial transport via proton symport | h [cytoplasm] + pyr [cytoplasm] -> h [mitochondrion] + pyr [mitochondrion] | several | - | - | -
Phosphate reversible transport via symport | h [extracellular] + pi [extracellular] -> h [cytoplasm] + pi [cytoplasm] | several | - | - | -
O2 transport  diffusion | o2 [extracellular] -> o2 [cytoplasm] | several | - | - | -
Ammonia reversible transport | nh4 [extracellular] -> nh4 [cytoplasm] | several | - | - | -
H2O transport via diffusion | h2o [extracellular] -> h2o [cytoplasm] | several | - | - | -
Glycerol transport via channel | glyc [cytoplasm] -> glyc [extracellular] | several | - | - | -
Glucose transport  uniport | glc-D [extracellular] <-> glc-D [cytoplasm] | several | - | - | -
Ethanol reversible transport | etoh [extracellular] -> etoh [cytoplasm] | several | - | - | -
Ethanol transport to mitochondria  diffusion | etoh [cytoplasm] -> etoh [mitochondrion] | several | - | - | -
CO2 transporter via diffusion | co2tot [extracellular] -> co2tot [cytoplasm] | several | - | - | -
CO2 transport  diffusion   mitochondrial | co2tot [cytoplasm] -> co2tot [mitochondrion] | several | - | - | -
ATPase  cytosolic | atp [cytoplasm] + h2o [cytoplasm] <-> adp [cytoplasm] + h [extracellular] + pi [cytoplasm] | several | 3.6.1.15, 3.6.1.3, 3.6.1.5 | - | -
Acetate reversible transport via proton symport | ac [extracellular] -> ac [cytoplasm] | several | - | - | -
Acetate transport  mitochondrial | ac [cytoplasm] -> ac [mitochondrion] | several | - | - | -
Threonine mitochondrial transport via proton symport | thr-L [cytoplasm] -> thr-L [mitochondrion] | several | - | - | -
Phosphate transporter  mitochondrial | h [cytoplasm] + pi [cytoplasm] -> h [mitochondrion] + pi [mitochondrion] | several | - | - | -
Ornithine mitochondrial transport via proton antiport | orn [mitochondrion] -> orn [cytoplasm] | several | - | - | -
Oxaloacetate transport  mitochondrial | 2 h [cytoplasm] + oaa [cytoplasm] -> 2 h [mitochondrion] + oaa [mitochondrion] | several | - | - | -
O2 transport  diffusion | o2 [cytoplasm] -> o2 [mitochondrion] | several | - | - | -
NH3 mitochondrial transport | nh4 [cytoplasm] -> nh4 [mitochondrion] | several | - | - | -
H2O transport  mitochondrial | h2o [cytoplasm] -> h2o [mitochondrion] | several | - | - | -
Glycine mitochondrial transport via proton symport | gly [cytoplasm] -> gly [mitochondrion] | several | - | - | -
Amino acid transporter (glu-L), mitochondrial | glu-L [cytoplasm] + h [cytoplasm] -> glu-L [mitochondrion] + h [mitochondrion] | several | - | - | -
Citrate transport  mitochondrial | cit [cytoplasm] + icit [mitochondrion] -> cit [mitochondrion] + icit [cytoplasm] | several | - | - | -
ATPtm-H | adp [cytoplasm] + atp [mitochondrion] <-> adp [mitochondrion] + atp [cytoplasm] | several | - | - | -
3 Methyl 2 oxopentanoate transport  diffusion  mitochondrial | 3mop [cytoplasm] -> 3mop [mitochondrion] | several | - | - | -
3 methyl 2 oxobutanoate transport  diffusion  mitochondrial | 3mob [cytoplasm] -> 3mob [mitochondrion] | several | - | - | -
2 oxoadipate transport out of mitochondria via diffusion | 2oxoadp [mitochondrion] + akg [cytoplasm] <-> 2oxoadp [cytoplasm] + akg [mitochondrion] | several | - | - | -
GLNt2m | gln-L [cytoplasm] -> gln-L [mitochondrion] | several | - | - | -
2obut transporter  mitochondrial | 2obut [cytoplasm] -> 2obut [mitochondrion] | several | - | - | -
ALAt2m | ala-L [cytoplasm] -> ala-L [mitochondrion] | several | - | - | -
HCITtm | hcit [cytoplasm] -> hcit [mitochondrion] | several | - | - | -
Glyoxylate transport, mitochondrial | glx [cytoplasm] -> glx [mitochondrion] | several | - | - | -
Acetaldehyde mitochondrial diffusion | acald [cytoplasm] -> acald [mitochondrion] | several | - | - | -
NADH2-u6cm | h [cytoplasm] + nadh [cytoplasm] + q6 [mitochondrion] <-> nad [cytoplasm] + q6h2 [mitochondrion] | several | - | - | -
Ubiquinol 6 cytochrome c reductase | 2 ficytc [mitochondrion] + 1.5 h [mitochondrion] + q6h2 [mitochondrion] <-> 2 focytc [mitochondrion] + 1.5 hcyt [cytoplasm] + q6 [mitochondrion] | several | - | - | -
Cytochrome c oxidase  mitochondrial | 4 focytc [mitochondrion] + 6 h [mitochondrion] + o2 [mitochondrion] <-> 4 ficytc [mitochondrion] + 2 h2o [mitochondrion] + 6 hcyt [cytoplasm] | several | - | - | -
ATP synthase  mitochondrial | adp [mitochondrion] + 3 hcyt [cytoplasm] + pi [mitochondrion] <-> atp [mitochondrion] + h2o [mitochondrion] + 3 h [mitochondrion] | several | 3.6.3.14 | - | -
Malate transport  mitochondrial | mal-L [cytoplasm] + pi [mitochondrion] -> mal-L [mitochondrion] + pi [cytoplasm] | several | - | - | -
Citrate transport  mitochondrial | cit [cytoplasm] + mal-L [mitochondrion] -> cit [mitochondrion] + mal-L [cytoplasm] | several | - | - | -

Subsystem: Transport reactions